Annotine
KEGG compound C09852

[Properties]
- Formula: C16H21NO3
- Exact mass: 275.1521
- Mol weight: 275.34

[Cross-references]
- CAS: 5096-59-3
- PubChem: 12039
- KNApSAcK: C00001932
- NIKKAJI: J15.729E
